MTND5P42 (Homo sapiens): relations recorded in Comparative Toxicogenomics Database

MTND5P42 is affected by aristolochic acid A [PMID 33212167].